# ydiO, putative acyl-CoA dehydrogenase (Escherichia coli K-12)

Lipid-related gene in the LIPID MAPS Proteome Database (LMP007663). Gene ID 945626. UniProt P0A9U8.

Synonyms: ECK1693; JW5275
Summary: YdiO is predicted to be an acyl-CoA dehydrogenase . [More information is available at EcoCyc: G6918].
Catalytic Activity: Acyl-CoA + acceptor = 2,3-dehydroacyl-CoA + reduced acceptor.
Cofactor: Name=FAD; Xref=ChEBI:CHEBI:57692; Evidence={ECO:0000250};
Similarity: Belongs to the acyl-CoA dehydrogenase family. {ECO:0000305}.
GO function: acyl-CoA dehydrogenase activity (IEA); flavin adenine dinucleotide binding (IEA); oxidoreductase activity, acting on the CH-CH group of donors, with a flavin as acceptor (IMP)
GO process: 1-butanol biosynthetic process (IMP)
Domains: Acyl-CoA dehydrogenase, conserved site; Acyl-CoA dehydrogenase/oxidase C-terminal; Acyl-CoA dehydrogenase/oxidase, N-terminal; Acyl-CoA dehydrogenase/oxidase, N-terminal and middle domain; Acyl-CoA oxidase/dehydrogenase, central domain